Ortholog: protein phosphatase 1G
KEGG ortholog K17499
Symbol: PPM1G, PP2CG
EC: 3.1.3.16

## Functional classification
* KEGG Orthology (KO) > Brite Hierarchies > Protein families: metabolism > Protein phosphatases and associated proteins
* Enzymes > 3. Hydrolases > 3.1  Acting on ester bonds > 3.1.3  Phosphoric-monoester hydrolases > 3.1.3.16  protein-serine/threonine phosphatase
* Protein phosphatases and associated proteins > Protein serine/threonine phosphatases > Mg2+- or Mn2+- dependent protein phosphatases (PPMs) > PPM1 phosphatases (PP2C)

## Genes in model organisms
* Homo sapiens (human): PPM1G
* Mus musculus (house mouse): Ppm1g
* Drosophila melanogaster (fruit fly): CG10417
* Caenorhabditis elegans (nematode): ppm-1.G
* Arabidopsis thaliana (thale cress): AT2G25070, AT4G31860
* Rattus norvegicus (rat): Ppm1g
* Danio rerio (zebrafish): ppm1g
* Oryza sativa japonica (Japanese rice): 107275609, OsPP2C11, OsJ_07456, OsJ_22185, OsPP2C70, 9269012

## Cross-references
* GO: 0004722

## References
* Guthridge MA et al. FIN13, a novel growth factor-inducible serine-threonine phosphatase which can inhibit cell cycle progression. Mol Cell Biol 17:5485-98 (1997) PMID:9271424
